thioesterase III (Long-chain acyl-CoA thioesterase FadM, fadM, UniProt P77712)

Organism: Escherichia coli K-12
EC: 3.1.2.-

Function:
Long-chain acyl-CoA thioesterase with a preference for 3,5-tetradecadienoyl-CoA. Could be involved in beta-oxidation of fatty acids. Long-chain acyl-CoA thioesterase with a preference for 3,5-tetradecadienoyl-CoA. Could be involved in beta-oxidation of fatty acids..

Reactions catalysed:
3,5-Tetradecadienoyl-CoA + Water => Hydrogen Ion + Coenzyme A + 3,5-tetradecadienoate